Causal activity model. Organism: Mus musculus.

1. activity of Dio3os [mutant phenotype: PMID 34824246]
   is causally upstream of or within metabolic process [mutant phenotype: PMID 34824246]
2. activity of Dio3os [mutant phenotype: PMID 34824246]
   is causally upstream of or within brown fat cell differentiation [mutant phenotype: PMID 34824246]
3. activity of Dio3os [mutant phenotype: PMID 34824246]
   is causally upstream of or within diet induced thermogenesis [mutant phenotype: PMID 34824246]
4. activity of Dio3os [mutant phenotype: PMID 34824246]
   is causally upstream of or within response to dietary excess [mutant phenotype: PMID 34824246]

Gene products: Dio3os

Model: Dio3os mouse PMID:34824246